PGE2 Promotes Immunoregulation through Cross-Regulation between Beta-catenin and NFKB by Activating the Wnt-Beta-catenin Signaling Pathways
PGE2 Produced by Exogenous MSCs Promotes Immunoregulation in ARDS Induced by Highly Pathogenic Influenza A through Activation of the Wnt-β-Catenin Signaling Pathway. Resti Yudhawati, et al. Int J Mol Sci. 2023 Apr;24(8). PMC10138595, F3

PGE2 Promotes Immunoregulation through Cross-Regulation between β-catenin and NF-κB by Activating the Wnt-β-catenin Signaling Pathways. (A) Without the Wnt ligand, β-catenin is bound by GSK-3β, Axin, and APC. This binding-stimulated phosphorylation of β-catenin by GSK-3β leads to the ubiquitination of β-catenin, which is further degraded by proteasomes. (B) When the Wnt ligand binds to the Fz receptor and the LRP co-receptor, activation of the canonical Wnt signal occurs, followed by activation of Dvl and inhibition of GSK-3β. To regulate gene transcription, β-catenin accumulates in the nucleus and binds to T cell factor and lymphoid enhancer factors (TCF/LEF). (C) PGE2 stimulates a double signaling cascade through the EP2 receptor via PI3K and protein kinase Akt activation involving the free G-protein βγ subunit and the direct association of the G-protein αs subunit to Axin. Following PGE2 activation in these two pathways, unphosphorylated β-catenin accumulates in the cytoplasm, then enters the nucleus and inhibits the transcription factor of NF-κB (D). The activity of β-catenin can inhibit NF-κB via two possible mechanisms—by stabilizing IκBα or by binding to NF-κB subunit p50—which prevents its transport from the cytoplasm to the nucleus and also occurs in the nucleus. Both mechanisms can cause a decrease in the transcriptional activity of NF-κB. The inhibition of NF-κB by β-catenin activation reduces inflammation. This figure was created using the BioRender online app and license.

Possible Homo sapiens genes, matched automatically to the figure's text: APC, GSK3B, CTNNB1
